ModelSEED biochemistry: compounds

Cyclophosphamide (cpd19057): formula C7H17Cl2N2O3P, charge 0; SMILES O.O=P1(N(CCCl)CCCl)NCCCO1; InChIKey PWOQRKCAHTVFLB-UHFFFAOYSA-N; synonyms Cyclophosphamide hydrate; KEGG C06933
Dacarbazine (cpd19058): formula C6H9N6O, charge -1, mass 182.0; SMILES CN(C)/N=N/c1[n-]cnc1C(N)=O; InChIKey NSMKJXYHSAZSJE-UHFFFAOYSA-M; KEGG C06936
Danazol (cpd19059): formula C22H27NO2, charge 0, mass 337.0; SMILES C#C[C@]1(O)CC[C@H]2[C@@H]3CCC4=Cc5oncc5C[C@]4(C)[C@H]3CC[C@@]21C; InChIKey POZRVZJJTULAOH-LHZXLZLDSA-N; KEGG C06938; MetaCyc CPD-20530
Cimetidine (cpd19060): formula C10H17N6S, charge 1, mass 252.0; SMILES CN=C(NC#N)NCCSCc1[nH]c[nH+]c1C; InChIKey AQIXAKUUQRKLND-UHFFFAOYSA-O; KEGG C06952
Diphenhydramine (cpd19061): formula C17H22NO, charge 1, mass 255.0; SMILES C[NH+](C)CCOC(c1ccccc1)c1ccccc1; InChIKey ZZVUWRFHKOJYTH-UHFFFAOYSA-O; synonyms Alledryl; Antistominum; Benadryl; Benzhydramine; Benzhydraminum; Benzhydroamina; Dihidral; Diphenylhydramine; KEGG C06960; MetaCyc CPD-10890
Estazolam (cpd19062): formula C16H11ClN4, charge 0, mass 294.0; SMILES Clc1ccc2c(c1)C(c1ccccc1)=NCc1nncn1-2; InChIKey CDCHDCWJMGXXRH-UHFFFAOYSA-N; KEGG C06981
Etodolac (cpd19063): formula C17H20NO3, charge -1, mass 287.0; SMILES CCc1cccc2c3c([nH]c12)C(CC)(CC(=O)[O-])OCC3; InChIKey NNYBQONXHNTVIJ-UHFFFAOYSA-M; synonyms (+-)-1,8-diethyl-1,3,4,9-tetrahydropyrano(3,4-b)indole-1-acetic acid; (1,8-Diethyl-1,3,4,9-tetrahydro-pyrano[3,4-b]indol-1-yl)-acetic acid; (1,8-diethyl-1,3,4,9-tetrahydropyrano[3,4-b]indol-1-yl)acetic acid; 1,3,4,9-tetrahydro-1,8-diethylpyrano(3,4-b)indole-1-acetic acid; 1,8-diethyl-1,3,4,9-tetrahydropyrano(3,4-b)indole-1-acetic acid; 1,8-diethyl-1,3,4,9-tetrahydropyrano[3,4-b]indol-1-ylacetic acid; ETODOLIC ACID; etodolaco; KEGG C06991; MetaCyc CPD-25122
Fluocinonide (cpd19064): formula C26H32F2O7, charge 0, mass 494.0; SMILES CC(=O)OCC(=O)[C@@]12OC(C)(C)O[C@@H]1C[C@H]1[C@@H]3C[C@H](F)C4=CC(=O)C=C[C@]4(C)[C@@]3(F)[C@@H](O)C[C@@]12C; InChIKey WJOHZNCJWYWUJD-IUGZLZTKSA-N; KEGG C07007
Furosemide (cpd19065): formula C12H10ClN2O5S, charge -1, mass 330.0; SMILES NS(=O)(=O)c1cc(C(=O)[O-])c(NCc2ccco2)cc1Cl; InChIKey ZZUFCTLCJUWOSV-UHFFFAOYSA-M; KEGG C07017
Gemfibrozil (cpd19066): formula C15H21O3, charge -1, mass 250.0; SMILES Cc1ccc(C)c(OCCCC(C)(C)C(=O)[O-])c1; InChIKey HEMJJKBWTPKOJG-UHFFFAOYSA-M; KEGG C07020
Hydrochlorothiazide (cpd19067): formula C7H8ClN3O4S2, charge 0, mass 297.0; SMILES NS(=O)(=O)c1cc2c(cc1Cl)NCNS2(=O)=O; InChIKey JZUFKLXOESDKRF-UHFFFAOYSA-N; KEGG C07041
Lomustine (cpd19068): formula C9H16ClN3O2, charge 0, mass 233.0; SMILES O=NN(CCCl)C(=O)NC1CCCCC1; InChIKey GQYIWUVLTXOXAJ-UHFFFAOYSA-N; synonyms 1-(2-Chloroethyl)-3-cyclohexyl-1-nitrosourea; KEGG C07079
Melphalan (cpd19070): formula C13H18Cl2N2O2, charge 0, mass 304.0; SMILES [NH3+][C@@H](Cc1ccc(N(CCCl)CCCl)cc1)C(=O)[O-]; InChIKey SGDBTWWWUNNDEQ-LBPRGKRZSA-N; KEGG C07122
Temazepam (cpd19071): formula C16H13ClN2O2, charge 0, mass 300.0; SMILES CN1C(=O)C(O)N=C(c2ccccc2)c2cc(Cl)ccc21; InChIKey SEQDDYPDSLOBDC-UHFFFAOYSA-N; KEGG C07125
Thiabendazole (cpd19072): formula C10H7N3S, charge 0, mass 201.0; SMILES c1ccc2[nH]c(-c3cscn3)nc2c1; InChIKey WJCNZQLZVWNLKY-UHFFFAOYSA-N; KEGG C07131; MetaCyc THIABENDAZOLE
Thiamazole (cpd19073): formula C4H6N2S, charge 0, mass 114.0; SMILES Cn1cc[nH]c1=S; InChIKey PMRYVIKBURPHAH-UHFFFAOYSA-N; synonyms 1-methyl-2-mercaptoimidazole; 1-methylimidazole-2-thiol; Methimazole; methimazole; KEGG C07190; MetaCyc CPD-11282
Metronidazole (cpd19074): formula C6H9N3O3, charge 0, mass 171.0; SMILES Cc1ncc([N+](=O)[O-])n1CCO; InChIKey VAOCPAMSLUNLGC-UHFFFAOYSA-N; synonyms 1-(2-hydroxy-1-ethyl)-2-methyl-5-nitroimidazole; 1-(2-hydroxyethyl)-2-methyl-5-nitroimidazole; 1-(beta-hydroxyethyl)-2-methyl-5-nitroimidazole; 1-(beta-oxyethyl)-2-methyl-5-nitroimidazole; 2-(2-methyl-5-nitro-1H-imidazol-1-yl)ethanol; 2-methyl-5-nitroimidazole-1-ethanol; KEGG C07203; MetaCyc CPD-24302
Procarbazine hydrochloride (cpd19076): formula C12H19ClN3O, charge -1; SMILES CNNCc1ccc(C(=O)NC(C)C)cc1.[Cl-]; InChIKey DERJYEZSLHIUKF-UHFFFAOYSA-M; KEGG C07376
Pyrantel pamoate (cpd19077): formula C34H29N2O6S, charge -1; SMILES CN1CCC[NH+]=C1/C=C/c1cccs1.O=C([O-])c1cc2ccccc2c(Cc2c(O)c(C(=O)[O-])cc3ccccc23)c1O; InChIKey AQXXZDYPVDOQEE-MXDQRGINSA-M; KEGG C07389
Phenelzine sulfate (cpd19078): formula C8H12N2O4S, charge -2; SMILES NNCCc1ccccc1.O=S(=O)([O-])[O-]; InChIKey RXBKMJIPNDOHFR-UHFFFAOYSA-L; KEGG C07431
Phenoxybenzamine hydrochloride (cpd19079): formula C18H23Cl2NO, charge 0; SMILES CC(COc1ccccc1)[NH+](CCCl)Cc1ccccc1.[Cl-]; InChIKey VBCPVIWPDJVHAN-UHFFFAOYSA-N; KEGG C07436
Sodium salicylate (cpd19080): formula C7H5NaO3, charge 0; SMILES O=C([O-])c1ccccc1O.[Na+]; InChIKey ABBQHOQBGMUPJH-UHFFFAOYSA-M; KEGG C07587
Sodium stibogluconate (cpd19081): formula C12H39Na3O26Sb2, charge -2; SMILES O.O.O.O.O.O.O.O.O.O=C([O-])[C@@H]1[O][Sb](=[O])([O][Sb]2(=[O])[O][C@H]([C@H](O)CO)[C@H](O)[C@H](C(=O)[O-])[O]2)[O][C@H]([C@H](O)CO)[C@@H]1O.[NaH].[NaH].[NaH]; InChIKey CNSTYXABTOCMFI-BWLWYQTMSA-N; synonyms Antimony sodium gluconate; KEGG C07638
Benazepril hydrochloride (cpd19083): formula C24H27ClN2O5, charge -2; SMILES CCOC(=O)[C@H](CCc1ccccc1)N[C@H]1CCc2ccccc2N(CC(=O)[O-])C1=O.[Cl-]; InChIKey VPSRQEHTHIMDQM-FKLPMGAJSA-L; KEGG C07701
Chlorpheniramine maleate (cpd19084): formula C20H22ClN2O4, charge -1; SMILES C[NH+](C)CCC(c1ccc(Cl)cc1)c1ccccn1.O=C([O-])/C=C\C(=O)[O-]; InChIKey DBAKFASWICGISY-BTJKTKAUSA-M; KEGG C07780
Dexchlorpheniramine maleate (cpd19085): formula C20H22ClN2O4, charge -1; SMILES C[NH+](C)CC[C@@H](c1ccc(Cl)cc1)c1ccccn1.O=C([O-])/C=C\C(=O)[O-]; InChIKey DBAKFASWICGISY-DASCVMRKSA-M; synonyms d-Chlorpheniramine maleate; KEGG C07783
Diphenhydramine hydrochloride (cpd19086): formula C17H22ClNO, charge 0; SMILES C[NH+](C)CCOC(c1ccccc1)c1ccccc1.[Cl-]; InChIKey PCHPORCSPXIHLZ-UHFFFAOYSA-N; KEGG C07784
Ketamine hydrochloride (cpd19087): formula C13H17Cl2NO, charge 0; SMILES C[NH2+]C1(c2ccccc2Cl)CCCCC1=O.[Cl-]; InChIKey VCMGMSHEPQENPE-UHFFFAOYSA-N; KEGG C07843
Procaine hydrochloride (cpd19088): formula C13H21ClN2O2, charge 0; SMILES CC[NH+](CC)CCOC(=O)c1ccc(N)cc1.[Cl-]; InChIKey HCBIBCJNVBAKAB-UHFFFAOYSA-N; KEGG C07894
Levamisole hydrochloride (cpd19089): formula C11H13ClN2S, charge 0; SMILES [Cl-].c1ccc([C@H]2CN3CCSC3=[NH+]2)cc1; InChIKey LAZPBGZRMVRFKY-HNCPQSOCSA-N; KEGG C07906
Chlorhexidine gluconate (cpd19090): formula C34H55Cl2N10O14, charge 1; SMILES NC(=Nc1ccc(Cl)cc1)[NH+]=C(N)NCCCCCCNC(N)=[NH+]C(=[NH2+])Nc1ccc(Cl)cc1.O=C([O-])[C@H](O)[C@@H](O)[C@H](O)[C@H](O)CO.O=C([O-])[C@H](O)[C@@H](O)[C@H](O)[C@H](O)CO; InChIKey YZIYKJHYYHPJIB-UUPCJSQJSA-O; synonyms Hibitane gluconate; KEGG C08038
Cefazolin sodium (cpd19091): formula C14H12N8NaO4S3, charge -1; SMILES Cc1nnc(SCC2=C(C(=O)[O-])N3C(=O)[C@@H](N=C([O-])Cn4cnnn4)[C@H]3SC2)s1.[Na+]; InChIKey FLKYBGKDCCEQQM-WYUVZMMLSA-L; synonyms Cefazolin sodium salt; KEGG C08098
Calcium gluconate (cpd19092): formula C12H22CaO14, charge 0; SMILES O=C([O-])[C@H](O)[C@@H](O)[C@H](O)[C@H](O)CO.O=C([O-])[C@H](O)[C@@H](O)[C@H](O)[C@H](O)CO.[Ca+2]; InChIKey NEEHYRZPVYRGPP-IYEMJOQQSA-L; KEGG C08133
Clomiphene citrate (cpd19093): formula C32H34ClNO8, charge -2; SMILES CC[NH+](CC)CCOc1ccc(/C(=C(\Cl)c2ccccc2)c2ccccc2)cc1.O=C([O-])CC(O)(CC(=O)[O-])C(=O)[O-]; InChIKey PYTMYKVIJXPNBD-OQKDUQJOSA-L; synonyms Clomifene citrate; KEGG C08161
Dexamethasone sodium phosphate (cpd19094): formula C22H28FNa2O8P, charge 0; SMILES C[C@@H]1C[C@H]2[C@@H]3CC=C4CC(=O)C=C[C@]4(C)[C@@]3(F)[C@@H](O)C[C@]2(C)[C@@]1(O)C(=O)COP(=O)([O-])[O-].[Na+].[Na+]; InChIKey ZLTZIRXHWPSENT-FCJDYXGNSA-L; KEGG C08175
Neostigmine methylsulfate (cpd19095): formula C13H22N2O6S, charge 0; SMILES CN(C)C(=O)Oc1cccc([N+](C)(C)C)c1.COS(=O)(=O)[O-]; InChIKey OSZNNLWOYWAHSS-UHFFFAOYSA-M; KEGG C08200
Bethanechol chloride (cpd19096): formula C7H16ClN2O2, charge -1; SMILES CC(C[N+](C)(C)C)OC(=N)[O-].[Cl-]; InChIKey XXRMYXBSBOVVBH-UHFFFAOYSA-M; KEGG C08202
beta-Pinene (cpd19100): formula C10H16, charge 0, mass 136.0; SMILES C=C1CCC2CC1C2(C)C; InChIKey WTARULDDTDQWMU-UHFFFAOYSA-N; synonyms 2(10)-pinene; 6,6-dimethyl-2-methylenebicyclo[3.1.1]heptane; 6,6-dimethyl-2-methylidenebicyclo[3.1.1]heptane; nopinene; pin-2(10)-ene; pseudopinene; KEGG C09882; MetaCyc CPD-3221; ChEBI 50025; reaction: Geranyldiphosphate <=> PPi + beta-Pinene (rxn49695)
C10528 (cpd19101): formula C12H14NO9P, charge -2, mass 349.0; SMILES O=C([O-])c1ccccc1[NH2+]/C=C(\O)[C@H](O)[C@H](O)COP(=O)([O-])[O-]; InChIKey ROPHCNATZCNDSR-NVIAFKCQSA-L; KEGG C10528
C10906 (cpd19102): formula C6H12O6, charge 0, mass 180.0; SMILES OC[C@H]1OC(O)(CO)[C@@H](O)[C@@H]1O; InChIKey RFSUNEUAIZKAJO-VRPWFDPXSA-N; synonyms keto-D-fructose; D-(-)-fructose; D-(-)-levulose; D-Fructose; D-arabino-Hexulose; D-fructofuranose; D-fructose; D-fructose-ring; KEGG C00095, C10906; MetaCyc CPD-15382, FRU, Fructofuranose; ChEBI 37721, 48095; BiGG fru; obsolete
(-)-Abscisic acid (cpd19103): formula C15H19O4, charge -1, mass 264.0; SMILES CC1=CC(=O)CC(C)(C)[C@]1(O)/C=C/C(C)=C\C(=O)[O-]; InChIKey JLIDBLDQVAYHNE-QHFMCZIYSA-M; synonyms (-)-ABA; KEGG C11060
Fipronil (cpd19104): formula C12H4Cl2F6N4OS, charge 0, mass 436.0; SMILES N#Cc1nn(-c2c(Cl)cc(C(F)(F)F)cc2Cl)c(N)c1S(=O)C(F)(F)F; InChIKey ZOCSXAVNDGMNBV-UHFFFAOYSA-N; KEGG C11099
(-)-Hygrine (cpd19106): formula C8H16NO, charge 1, mass 141.0; SMILES CC(=O)C[C@@H]1CCC[NH+]1C; InChIKey ADKXZIOQKHHDNQ-QMMMGPOBSA-O; KEGG C11359; reaction: (-)-Hygrine => 1-Methylpyrrolinium (rxn15734)
Cromakalim (cpd19110): formula C16H18N2O3, charge 0, mass 286.0; SMILES CC1(C)Oc2ccc(C#N)cc2C(N2CCCC2=O)C1O; InChIKey TVZCRIROJQEVOT-UHFFFAOYSA-N; KEGG C11819
Calcium pantothenate (cpd19112): formula C18H31CaN2O10, charge -1; SMILES CC(C)(CO)[C@@H](O)C(=O)NCCC(=O)[O-].CC(C)(CO)[C@@H](O)C([O-])=NCCC(=O)[O-].[Ca+2]; InChIKey FAPWYRCQGJNNSJ-UBKPKTQASA-K; KEGG C12276; MetaCyc CPD0-2443
Saccharin (cpd19113): formula C7H4NO3S, charge -1, mass 183.0; SMILES O=C1[N-]S(=O)(=O)c2ccccc21; InChIKey CVHZOJJKTDOEJC-UHFFFAOYSA-M; synonyms Sweeta; benzosulfimide; saccharimide; saccharine; saccharinol; saccharinose; KEGG C12283; MetaCyc CPD-5581
Magnesium sulfate (cpd19115): formula H14MgO11S, charge 0; SMILES O.O.O.O.O.O.O.O=S(=O)([O-])[O-].[Mg+2]; InChIKey WRUGWIBCXHJTDG-UHFFFAOYSA-L; synonyms Magnesium sulfate heptahydrate; KEGG C12505; MetaCyc CPD0-2390
Tranexamic acid (cpd19116): formula C8H15NO2, charge 0, mass 157.0; SMILES [NH3+]C[C@H]1CC[C@H](C(=O)[O-])CC1; InChIKey GYDJEQRTZSCIOI-LJGSYFOKSA-N; KEGG C12535
Zinc oxide (cpd19120): formula H2OZn, charge 2; SMILES O.[Zn+2]; InChIKey ZQCBNXKMJXYCKX-UHFFFAOYSA-N; KEGG C12570
Trilostane (cpd19121): formula C20H26NO3, charge -1, mass 329.0; SMILES C[C@]12CC[C@H]3[C@@H](CC[C@@]45O[C@@H]4C([O-])=C(C#N)C[C@]35C)[C@@H]1CC[C@@H]2O; InChIKey KVJXBPDAXMEYOA-CXANFOAXSA-M; KEGG C12580; MetaCyc CPD-13682
Difluprednate (cpd19122): formula C27H34F2O7, charge 0, mass 508.0; SMILES CCCC(=O)O[C@]1(C(=O)COC(C)=O)CC[C@H]2[C@@H]3C[C@H](F)C4=CC(=O)C=C[C@]4(C)[C@@]3(F)[C@@H](O)C[C@@]21C; InChIKey WYQPLTPSGFELIB-JTQPXKBDSA-N; KEGG C12695
Chlormadinone acetate (cpd19123): formula C23H29ClO4, charge 0, mass 404.0; SMILES CC(=O)O[C@]1(C(C)=O)CC[C@H]2[C@@H]3C=C(Cl)C4=CC(=O)CC[C@]4(C)[C@H]3CC[C@@]21C; InChIKey QMBJSIBWORFWQT-DFXBJWIESA-N; KEGG C12729
Dinoprost tromethamine (cpd19124): formula C24H45NO8, charge 0; SMILES CCCCC[C@H](O)/C=C/[C@@H]1[C@@H](C/C=C\CCCC(=O)[O-])[C@@H](O)C[C@H]1O.[NH3+]C(CO)(CO)CO; InChIKey IYGXEHDCSOYNKY-RZHHZEQLSA-N; KEGG C12786
Prifinium bromide (cpd19125): formula C22H28BrN, charge 0; SMILES CC[N+]1(CC)CCC(=C(c2ccccc2)c2ccccc2)C1C.[Br-]; InChIKey UCGJZJXOPSNTGZ-UHFFFAOYSA-M; KEGG C12814
Proscillaridin (cpd19126): formula C30H42O8, charge 0, mass 530.0; SMILES C[C@@H]1O[C@@H](O[C@@H]2C=C3CC[C@@H]4[C@H](CC[C@]5(C)[C@@H](c6ccc(=O)oc6)CC[C@]45O)[C@@]3(C)CC2)[C@H](O)[C@H](O)[C@H]1O; InChIKey MYEJFUXQJGHEQK-ALRJYLEOSA-N; KEGG C12816
Piperazine phosphate (cpd19127): formula C4H14N2O5P, charge -1; SMILES C1C[NH2+]CCN1.O.O=P([O-])([O-])O; InChIKey PMGABIJVFLPSLS-UHFFFAOYSA-M; KEGG C12839